# C1c-C4a:C1d-*:C1b+O1a-C1b+O4a
KEGG reaction class RC01030 (atom-type changes at the reaction centre, the different atoms and the matched atoms)

Substrate-product pairs:
4-Methylpentanal / 20alpha,22beta-Dihydroxycholesterol

Reactions:
20alpha,22beta-Dihydroxycholesterol + Oxygen + 2 Reduced adrenal ferredoxin + 2 H+ <=> 4-Methylpentanal + Pregnenolone + 2 H2O + 2 Oxidized adrenal ferredoxin (R03933)

Pathways:
Steroid hormone biosynthesis (rn00140)

Orthologs:
cholesterol monooxygenase (side-chain-cleaving) [EC:1.14.15.6] (K00498)
